# arabinogalactan degradation locus of Maribacter sp. MAR_2009_72 (PUL0738)

Experimentally studied polysaccharide utilization locus (dbCAN-PUL).
Substrate: arabinogalactan
Direction: degradation
Organism: Maribacter sp. MAR_2009_72
Genome: NZ_VISB01000001.1, 3238797-3314997
Loci: JM81_RS13670-JM81_RS13905 (JM81_2788-JM81_2836)
Evidence: mass spectrometry, SDS-PAGE, growth assay
PMID: 38569650
CAZyme families: CBM67|GH78,CE12,CE12|CE12,GH105,GH106,GH115,GH179,GH2,GH28,GH29,GH31_9,GH33,GH43_18
Paper: Proteomic insight into arabinogalactan utilization by particle-associated Maribacter sp. MAR_2009_72. 38569650, FEMS Microbiol Ecol. 2024 Apr 10;100(5):fiae045. doi: 10.1093/femsec/fiae045.

Arabinose and galactose are major, rapidly metabolized components of marine particulate and dissolved organic matter. In this study, we observed for the first time large microbiomes for the degradation of arabinogalactan and report a detailed investigation of arabinogalactan utilization by the flavobacterium Maribacter sp. MAR_2009_72. Cellular extracts hydrolysed arabinogalactan in vitro. Comparative proteomic analyses of cells grown on arabinogalactan, arabinose, galactose, and glucose revealed the expression of specific proteins in the presence of arabinogalactan, mainly glycoside hydrolases (GH). Extracellular glycan hydrolysis involved five alpha-l-arabinofuranosidases affiliating with glycoside hydrolase families 43 and 51, four unsaturated rhamnogalacturonylhydrolases (GH105) and a protein with a glycoside hydrolase family-like domain. We detected expression of three induced TonB-dependent SusC/D transporter systems, one SusC, and nine glycoside hydrolases with a predicted periplasmatic location. These are affiliated with the families GH3, GH10, GH29, GH31, GH67, GH78, and GH115. The genes are located outside of and within canonical polysaccharide utilization loci classified as specific for arabinogalactan, for galactose-containing glycans, and for arabinose-containing glycans. The breadth of enzymatic functions expressed in Maribacter sp. MAR_2009_72 as response to arabinogalactan from the terrestrial plant larch suggests that Flavobacteriia are main catalysts of the rapid turnover of arabinogalactans in the marine environment.

Genes in order:

JM81_RS13665, 1-4 (+): reprolysin-like metallopeptidase
JM81_RS13670, 1-687 (+): hypothetical protein
JM81_RS13675 (pth), 688-1317 (-): aminoacyl-tRNA hydrolase
JM81_RS13680, 1402-2034 (-): 50S ribosomal protein L25/general stress protein Ctc
JM81_RS13685, 2110-3051 (-): signal transduction protein, Pribosyltran
JM81_RS13695, 3567-4664 (-): CAZyme, GH33
JM81_RS13700, 4676-6094 (-): CAZyme, GH29
JM81_RS13705, 6545-7903 (+): Gfo/Idh/MocA family protein
JM81_RS13710, 7916-8992 (+): PmoA family protein
JM81_RS13715, 8998-9603 (+): 3-keto-disaccharide hydrolase
JM81_RS13720, 9682-10719 (+): transcription factor, LacI,DBD-SUPERFAMILY + 0036955
JM81_RS13725, 10799-12457 (-): transporter, TC 8.A.46.1.6
JM81_RS13730, 12499-15573 (-): transporter, TC 1.B.14.6.1
JM81_RS13735, 15956-16849 (-): hypothetical protein
JM81_RS13740 (dinB), 17091-18305 (+): DNA polymerase IV
JM81_RS13745, 18551-21592 (+): DNA polymerase III subunit alpha
JM81_RS13750, 21799-22659 (-): transcription factor, HTH_AraC,DBD-SUPERFAMILY + 0035607
JM81_RS13755 (hxlB), 22868-23452 (+): signal transduction protein, SIS
JM81_RS13760 (hxlA), 23502-24131 (+): 3-hexulose-6-phosphate synthase
JM81_RS13765, 24328-24540 (+): hypothetical protein
JM81_RS18460, 24608-24745 (-): hypothetical protein
JM81_RS13770, 24868-26499 (-): carboxylesterase/lipase family protein
JM81_RS13775, 26681-28102 (-): transporter, TC 2.A.39.5.1
JM81_RS13780, 28117-29268 (-): alpha-hydroxy acid oxidase
JM81_RS13785, 29278-30648 (-): FGGY-family carbohydrate kinase
JM81_RS13790, 30652-31932 (-): sugar isomerase
JM81_RS13795, 32002-34098 (-): bifunctional aldolase/short-chain dehydrogenase
JM81_RS13800, 34298-35344 (+): transcription factor, GntR,DBD-SUPERFAMILY + 0037767
JM81_RS13805, 35518-36750 (+): CAZyme, CE12
JM81_RS13810, 36764-39619 (+): CAZyme, GH2
JM81_RS13815, 39622-41133 (+): CAZyme, CE12 + CE12
JM81_RS13820, 41138-43579 (-): CAZyme, GH115
JM81_RS13825, 43587-45731 (-): hypothetical protein
JM81_RS13830, 45753-47234 (-): CAZyme, GH28
JM81_RS13835 (rhaM), 47272-47586 (-): L-rhamnose mutarotase
JM81_RS13840, 47591-48946 (-): sulfatase-like hydrolase/transferase
JM81_RS13845, 48950-50251 (-): CAZyme, GH105
JM81_RS13850, 50325-51602 (-): DUF4861 domain-containing protein
JM81_RS13855, 51615-52874 (-): PD40 domain-containing protein
JM81_RS13860, 52969-54546 (-): transporter, TC 8.A.46.1.6
JM81_RS13865, 54579-57563 (-): transporter, TC 1.B.14.6.1
JM81_RS13870, 57807-59750 (-): RagB/SusD family nutrient uptake outer membrane protein
JM81_RS13875, 59783-62914 (-): transporter, TC 1.B.14.6.1
JM81_RS18530, 63171-63722 (-): DUF5110 domain-containing protein
JM81_RS13880, 63719-65593 (-): CAZyme, GH31_9
JM81_RS13885, 65701-68529 (+): CAZyme, GH106
JM81_RS13890, 68540-69664 (+): CAZyme, GH105
JM81_RS13895, 69689-71470 (+): CAZyme, GH43_18
JM81_RS13900, 71544-75179 (+): CAZyme, CBM67 + GH78
JM81_RS13905, 75221-76201 (-): CAZyme, GH179